# collagen type XXIII alpha
KEGG ortholog K24355
Symbol: COL23A

[Pathways]
  Protein digestion and absorption (map04974)

[Functional classification]
  KEGG Orthology (KO) > Brite Hierarchies > Protein families: signaling and cellular processes > Glycosaminoglycan binding proteins
  Glycosaminoglycan binding proteins > Heparan sulfate / Heparin > Extracellular matrix molecules

[Genes in model organisms]
  Homo sapiens (human): COL23A1
  Mus musculus (house mouse): Col23a1
  Rattus norvegicus (rat): Col23a1
  Danio rerio (zebrafish): col23a1b, col23a1a

[Cross-references]
  GO: 0030020

[References]
  Banyard J et al. Type XXIII collagen, a new transmembrane collagen identified in metastatic tumor cells. J Biol Chem 278:20989-94 (2003) doi:10.1074/jbc.M210616200
